# Sodium transport ATPase 1 (ENA1, YDR040C, UniProt P13587)

Organism: Saccharomyces cerevisiae S288C
EC: 7.2.2.3
Location: Cell membrane; Multi-pass membrane protein
General function: Involved in nucleotide binding
Specific function: This magnesium-dependent enzyme catalyzes the hydrolysis of ATP coupled with the transport of the sodium or lithium ions to allow salt tolerance. Is negatively modulated by SIS2/HAL3

## Metabolites
Sodium; Adenosine triphosphate; water; phosphate; ADP

## Gene Ontology
Component: membrane; membrane part; intrinsic to membrane; integral to membrane; cell part
Function: adenyl ribonucleotide binding; ATP binding; transporter activity; transmembrane transporter activity; hydrolase activity; substrate-specific transmembrane transporter activity; ion transmembrane transporter activity; ATPase activity, coupled to transmembrane movement of ions; ATPase activity, coupled to transmembrane movement of ions, phosphorylative mechanism; binding; hydrolase activity, acting on acid anhydrides; catalytic activity; nucleoside binding; hydrolase activity, acting on acid anhydrides, catalyzing transmembrane movement of substances; purine nucleoside binding; adenyl nucleotide binding
Process: purine ribonucleoside triphosphate biosynthetic process; ATP biosynthetic process; nitrogen compound metabolic process; establishment of localization; cellular nitrogen compound metabolic process; transport; nucleobase, nucleoside, nucleotide and nucleic acid metabolic process; nucleobase, nucleoside and nucleotide metabolic process; nucleoside phosphate metabolic process; nucleotide metabolic process; ion transport; purine nucleotide metabolic process; purine nucleotide biosynthetic process; metabolic process; cation transport; purine nucleoside triphosphate biosynthetic process

## References
PMID 2526682, PMID 7664728, PMID 9169867, PMID 2046655, PMID 2903861, PMID 8612770, PMID 9315618, PMID 14562095, PMID 14562106, PMID 16847258, PMID 17287358